Ortholog: trehalose/maltose transport system ATP-binding protein
KEGG ortholog K10239
Symbol: thuK

Pathways
* ABC transporters

Functional classification
* KEGG pathway modules > Structural complex > Environmental information processing > Saccharide and polyol transport system > M00204  Trehalose/maltose transport system
* Transporters > ABC Transporters, Prokaryotic Type > Saccharide and polyol transporters > Trehalose/maltose transporter [Table]

References
* Schneider E. ABC transporters catalyzing carbohydrate uptake. Res Microbiol 152:303-10 (2001)
* Jensen JB et al. Redundancy in periplasmic binding protein-dependent transport systems for trehalose, sucrose, and maltose in Sinorhizobium meliloti. J Bacteriol 184:2978-86 (2002)
